Pathway: L-lysine biosynthesis via DAP pathway
Organism: Cellvibrio japonicus (strain Ueda107) (Pseudomonas fluorescens subsp. cellulosa)

Class: Amino-acid biosynthesis

Sub-pathway: (S)-tetrahydrodipicolinate from L-aspartate
Step 3 of 4: 4-hydroxy-tetrahydrodipicolinate synthase, gene dapA (CJA_2830), UniProt B3PC19, EC 4.3.3.7
  L-aspartate 4-semialdehyde + pyruvate = (2S,4S)-4-hydroxy-2,3,4,5-tetrahydrodipicolinate + H2O + H(+) [RHEA:34171]
  Location: Cytoplasm
  Function: Catalyzes the condensation of (S)-aspartate-beta-semialdehyde [(S)-ASA] and pyruvate to 4-hydroxy-tetrahydrodipicolinate (HTPA).
  Evidence for the pathway: by sequence model

Sub-pathway: LL-2,6-diaminopimelate from (S)-tetrahydrodipicolinate (succinylase route)
Step 3 of 3: Succinyl-diaminopimelate desuccinylase, gene dapE (CJA_1091), UniProt B3PBB9, EC 3.5.1.18
  N-succinyl-(2S,6S)-2,6-diaminopimelate + H2O = (2S,6S)-2,6-diaminopimelate + succinate [RHEA:22608]
  Cofactors: Zn(2+), Co(2+)
  Evidence for the pathway: by sequence model

Sub-pathway: DL-2,6-diaminopimelate from LL-2,6-diaminopimelate
Step 1 of 1: Diaminopimelate epimerase, gene dapF (CJA_3290), UniProt B3PEI8, EC 5.1.1.7
  (2S,6S)-2,6-diaminopimelate = meso-2,6-diaminopimelate [RHEA:15393]
  Location: Cytoplasm
  Function: Catalyzes the stereoinversion of LL-2,6-diaminopimelate (L,L-DAP) to meso-diaminopimelate (meso-DAP), a precursor of L-lysine and an essential component of the bacterial peptidoglycan.
  Evidence for the pathway: by sequence model
